Reaction: FADH2 (MNXM1105762) + O2 (MNXM735438) + bromide (MNXM740736) + 5-Bromo-1H-pyrrole-2-carbonyl-[peptidyl-carrier protein] (MNXM743696) = FAD (MNXM1364149) + 4,5-Dibromo-1H-pyrrole-2-carbonyl-[peptidyl-carrier protein] (MNXM743697) + 2 H2O (WATER)
Not balanced or not checked.
Compounds:
- FADH2 (MNXM1105762; chebi:58307), C27H33N9O15P2, charge -2, SMILES CC1=CC2=C(C=C1C)N(C[C@H](O)[C@H](O)[C@H](O)COP(=O)([O-])OP(=O)([O-])OC[C@H]1O[C@@H](N3C=NC4=C3N=CN=C4N)[C@H](O)[C@@H]1O)C1=C(N2)C(=O)NC(=O)N1
- O2 (MNXM735438; chebi:15379), O2, charge 0, SMILES O=O
- bromide (MNXM740736; chebi:15858), Br, charge -1, SMILES [Br-]
- 5-Bromo-1H-pyrrole-2-carbonyl-[peptidyl-carrier protein] (MNXM743696; keggC:C21862), C5H3BrNOS*, charge 0, SMILES [*]SC(=O)C1=CC=C(Br)N1
- FAD (MNXM1364149; chebi:57692), C27H33N9O15P2, charge 0, SMILES CC1=CC2=C(C=C1C)N(C[C@H](O)[C@H](O)[C@H](O)COP(=O)(O)OP(=O)(O)OC[C@H]1O[C@@H](N3C=NC4=C3N=CN=C4N)[C@H](O)[C@@H]1O)C1=NC(=O)NC(=O)C1=N2
- 4,5-Dibromo-1H-pyrrole-2-carbonyl-[peptidyl-carrier protein] (MNXM743697; keggC:C21863), C5H2Br2NOS*, charge 0, SMILES [*]SC(=O)C1=CC(Br)=C(Br)N1
- H2O (WATER; mnx:WATER), H2O, charge 0, SMILES [H]O[H]

The same reaction in each source database:
- KEGG: 5-Bromo-1H-pyrrole-2-carbonyl-[peptidyl-carrier protein] + FADH2 + Bromide + Oxygen <=> 4,5-Dibromo-1H-pyrrole-2-carbonyl-[peptidyl-carrier protein] + FAD + 2 H2O

Names: 1H-pyrrole-2-carbonyl-[peptidyl-carrier protein] brominase
EC numbers: 1.14.19.57 (1H-pyrrole-2-carbonyl-[peptidyl-carrier protein] brominase)
Source identifiers: KEGG R12028
MetaNetX MNXR163606
